LINC01587 (Homo sapiens): relations recorded in Comparative Toxicogenomics Database

LINC01587 is affected by (+)-catechin [PMID 24763279]; 2-palmitoylglycerol [PMID 37199045]; N,N-diethyl-m-toluamide [PMID 27091632, 28991164]; Resveratrol [PMID 23557933]; all-trans-retinoic acid [PMID 23724009]; benzo[a]pyrene [PMID 27901495]; bisphenol A [PMID 31601247]; cadmium atom [PMID 35301059]; copper(II) sulfate [PMID 19549813]; fipronil [PMID 27091632, 28991164]; fulvestrant [PMID 31601247]; thapsigargin [PMID 22378314]; tunicamycin [PMID 22378314].